cyclobutyldithymidine dimers
Homo sapiens, Comparative Toxicogenomics Database, MeSH C059224

Effects on cell and tissue processes:
- [sodium arsenite results in decreased UV-damage excision repair] which results in increased abundance of cyclobutyldithymidine dimers, in Keratinocytes, Cells, Cultured (PMID 28552776)
- Zinc inhibits the reaction [[sodium arsenite results in decreased UV-damage excision repair] which results in increased abundance of cyclobutyldithymidine dimers], in Keratinocytes, Cells, Cultured (PMID 28552776)
